Subunit: IL17F
Organism: Homo sapiens

Complexes listed under this subunit:
1. IL17_AF: IL17A, IL17F [CellChatDB, CellPhoneDB, ComplexPortal, Guide2Pharma, PDB; PMID 31745337, 19838198, 28254169, 14755292, 34863654, 20383173, 23023676; PDB:5n92, PDB:5N92]
2. Interleukin-17F complex: IL17F x2 [ComplexPortal, PDB; PMID 31745337, 19838198, 28254169, 34863654, 14755292, 20383173, 23023676; PDB:8RUU, PDB:1JPY, PDB:6HGO, PDB:1jpy, PDB:8ruu, PDB:6PPG, PDB:6hgo, PDB:6ppg]